Organism: Escherichia coli K-12 MG1655
General function: transcription, DNA-templated
Specific function: Potential transcriptional activator of carnitine metabolism.

## Gene Ontology
Function: carnitine metabolic process; regulation of transcription, DNA-templated; sequence-specific DNA binding transcription factor activity; transcription, DNA-templated

Protein: Transcriptional activatory protein CaiF (caiF, b0034, UniProt P0AE58)